Text mining of the figure suggests these Homo sapiens genes: WNT9B, WNT7B, WNT11
Text mining of the figure suggests these Mus musculus genes: tip, Wnt9b, Wnt7b, Wnt11, pcp, act

Caption: The origin of PCP in early tubules is unknown, however, several molecules may potentially act as cues to initiate PCP in early nephrogenic structures. E.g. Wnt11 that expresses at the UB tip directs polarized NPC behaviors as they epithelize and transform into pre-tubular aggregates and renal vesicles. The link between apical-basal and PCP networks may coordinate establishment of planar polarization in the earliest structures. In the trunk, Wnt9b or Wnt7b may act locally in the UB trunk or non-autonomously on the cells adjacent to developing tubule to stabilize polarity of proliferating UB cells. Additionally, mechanical forces within the cells and/or from the ECM may provide polarity cues as comma- and S-shaped bodies undergo significant stretching and invagination. Onset of urine formation at E15.0 in the mouse nephron may provide further cues via ciliary mechanosensation to stabilize planar polarization along the growing tubule.
Paper: The role of the Planar Cell Polarity Pathway in Kidney Development, Functions and Disease. Elena Torban, et al. Nat Rev Nephrol. ;17(6):369-385. PMC8967065, F5
Pathway figure: Instructive cues establishing PCP during kidney development
